Reaction: acetyl-CoA + IAA-CoA = 3-keto-indole-3-butyryl-CoA + CoA
Not balanced or not checked.

The same reaction in each source database:
- ModelSEED: CoA + 8 H+ + 3-keto-indole-3-butyryl-CoA = Acetyl-CoA + IAA-CoA

Names: RXN-9812.c
EC numbers: 2.3.1.-
Source identifiers: ModelSEED rxn28501
MetaNetX MNXR178358
